Curated chemical-gene interactions, Comparative Toxicogenomics Database
Organism: Bursaphelenchus xylophilus

The compound results in decreased activity of protein:
- ACE-1, ACE-2 (PMID 21556353)

Interactions in context:
- ACE-3 protein inhibits the reaction [the compound results in decreased activity of ACE-1 protein] (PMID 21556353)
- ACE-3 protein inhibits the reaction [the compound results in decreased activity of ACE-2 protein] (PMID 21556353)

Compound: Carbofuran (MeSH D002235)
